Compound: Cetoniacytone A
KEGG compound C17699

## Properties
  Formula: C9H11NO5
  Exact mass: 213.0637
  Mol weight: 213.19

## Reactions
  Cetoniacytone B <=> Cetoniacytone A (R11255)

## Pathways
  Acarbose and validamycin biosynthesis (map00525)
  Biosynthesis of secondary metabolites (map01110)

## Cross-references
  PubChem: 316933493
